MNXR149238: R05516

Reaction: dTDP-beta-L-rhamnose + 2 H(+) = dTDP-L-dihydrostreptose
Mass and charge balanced.
Compounds:
- dTDP-beta-L-rhamnose (MNXM1106112; chebi:57510), C16H24N2O15P2, charge -2, SMILES CC1=CN([C@H]2C[C@H](O)[C@@H](COP(=O)([O-])OP(=O)([O-])O[C@H]3O[C@@H](C)[C@H](O)[C@@H](O)[C@H]3O)O2)C(=O)NC1=O
- H(+) (MNXM1; mnx:PROTON), H, charge 1, SMILES [H+]
- dTDP-L-dihydrostreptose (MNXM734119; keggC:C03442), C16H26N2O15P2, charge 0, SMILES CC1=CN([C@H]2C[C@H](O)[C@@H](COP(=O)(O)OP(=O)(O)O[C@H]3O[C@@H](C)[C@](O)(CO)[C@H]3O)O2)C(=O)NC1=O

The same reaction in each source database:
- KEGG R05516: dTDP-L-rhamnose <=> dTDP-L-dihydrostreptose
- MetaCyc RXN-9467: dTDP-beta-L-rhamnose => dTDP-L-dihydrostreptose
- ModelSEED rxn03805 (R05516): dTDP-rhamnose = dTDP-L-dihydrostreptose
